Relations of Homo sapiens C4BPA in Comparative Toxicogenomics Database, through Pathway Commons
This database curates links between chemicals and genes. Its gene-to-gene pairs are inferred by rule, often only because both genes are linked to the same chemical, so the cited papers may not show a direct effect.

C4BPA has its state changed by ABCG2 [PMID 23896426, 37660740]; ATOX1 [PMID 23896426, 32278528]; ATP7A [PMID 11350187, 14985339, 15467011, 15923132, 21336677, 23345593 and 5 more]; ATP7B [PMID 16549536, 23896426, 24368744, 24522273, 32278528]; CA1 [PMID 23720494, 23896426]; CLDN3 [PMID 23053666, 23896426]; CLDN4 [PMID 23053666, 23896426]; EGF [PMID 1502195, 23896426]; ESR1 [PMID 23896426, 31689473]; GCLC [PMID 23896426]; HSPA1B [PMID 16513158, 23896426]; IFNA1 [PMID 16005709, 23896426]; IFNA13 [PMID 16005709, 23896426]; IFNG [PMID 19306086, 23896426]; IL1A [PMID 1502195, 9278552, 23896426]; IL1B [PMID 1502195, 23896426]; IL6 [PMID 16513158, 20471814, 21333594, 23896426]; LEP [PMID 10965932, 23896426]; MCOLN1 [PMID 20864526, 23896426]; MIR182 [PMID 22045813, 23896426]; MIR183 [PMID 22045813, 23896426]; MIR96 [PMID 22045813, 23896426]; MT1A [PMID 22995156, 23896426]; MT2A [PMID 20303360, 21328412, 23896426]; MTHFR [PMID 23896426, 24583748].
C4BPA has its state changed by NBDY [PMID 23720494, 23896426]; NGB [PMID 19154338, 23896426]; PPCDC [PMID 23720494, 23896426]; PSEN1 [PMID 21239495, 23896426]; SCO1 [PMID 21563821, 23896426]; SCO2 [PMID 21563821, 23345593, 23896426]; SELENBP1 [PMID 23720494, 23896426]; SLC11A2 [PMID 12388109, 19306086, 22562489, 23896426, 28904291]; SLC30A1 [PMID 18615482, 23896426]; SLC30A2 [PMID 17065149, 17126599, 17349999, 19494234, 19496757, 23896426]; SLC30A3 [PMID 17349999, 23896426]; SLC30A5 [PMID 17234632, 23896426]; SLC30A8 [PMID 16984975, 23896426]; SLC31A1 [PMID 23896426, 25594011, 32278528]; SLC31A2 [PMID 23896426, 24522273]; SLC39A1 [PMID 11301334, 12888280, 14525987, 15322118, 17126599, 23896426 and 1 more]; SLC39A14 [PMID 23896426, 28904291]; SLC39A4 [PMID 12801924, 14709598, 15322118, 17126599, 17202136, 23896426]; SLC39A6 [PMID 12839489, 17126599, 18272141, 23896426]; SLC39A8 [PMID 18390834, 22345571, 23896426, 26102734, 34822840]; SLC47A1 [PMID 23896426, 27871888]; SLC47A2 [PMID 23896426, 27871888]; SLC8A1 [PMID 10329968, 23896426]; SMIM1 [PMID 23720494, 23896426]; TNF [PMID 7532385, 16513158, 19306086, 22345571, 23896426].
C4BPA has its state changed by TRPM7 [PMID 23896426, 30770447, 32080757]; TRPV5 [PMID 23896426, 23968883]; TRPV6 [PMID 21146870, 23896426, 23968883].
C4BPA is affected by 17beta-estradiol [PMID 18191855, 20106945]; 2,2',4,4'-Tetrabromodiphenyl ether [PMID 31675489]; 2,3,7,8-tetrachlorodibenzodioxine [PMID 20106945, 21215274]; 2,4,6-tribromophenol [PMID 31675489]; 2,4-dibromophenyl 2,4,6-tribromophenyl ether [PMID 31675489]; 3,3',5,5'-tetrabromobisphenol A [PMID 31675489]; Copper; N(alpha)-methyl-L-tryptophan [PMID 31054353]; O-methyleugenol [PMID 32234424]; Zinc deficiency; aflatoxin B1 [PMID 20106945, 22100608, 27153756]; benzo[a]pyrene [PMID 26238291, 27901495, 32234424]; bisphenol A [PMID 31675489]; cadmium atom; cyclosporin A [PMID 20106945, 25562108, 27989131]; decabromodiphenyl ether [PMID 31675489]; dicrotophos [PMID 28302478]; nickel atom; paracetamol [PMID 29067470]; propanal [PMID 26079696]; quercetin [PMID 21632981]; silicon dioxide [PMID 25895662]; sodium arsenite [PMID 29301061]; sulforaphane [PMID 31838189]; ursodeoxycholic acid [PMID 18422935].
C4BPA is affected by valproic acid [PMID 29154799]; zoledronic acid [PMID 24714768].